[Ruminococcus] gnavus (7beta-hydroxysteroid dehydrogenase, R9UAM1), [Ruminococcus] gnavus
============================================================

Lipid metabolism enzyme curated in SwissLipids (SLP:000001345). Curated reactions: 1.

1. 7-oxolithocholate + H+ + NADPH => NADP+ + ursodeoxycholate (RHEA:47541)